CuII-phytate (cpd47807) in ModelSEED biochemistry

formula C6H6CuO24P6, charge -10, mass 711.488; SMILES O=P([O-])([O-])O[C@@H]1[C@@H](OP(=O)([O-])[O-])[C@@H](OP(=O)([O-])[O-])[C@@H](OP(=O)([O-])[O][Cu+])[C@H](OP(=O)([O-])[O-])[C@H]1OP(=O)([O-])[O-]; InChIKey ARWMRCBCVDYYON-ZLVNENNRSA-B

Synonyms: copper-phytate

MetaCyc CPD-23451

Formed in:
- Cu2+ + Phytate <=> CuII-phytate (rxn59376)
Consumed in:
- H2O + CuII-phytate + a CoxF protein <=> Phosphate + D-myo-inositol-pentakisphosphates + [CoxF]-bound-Cu2+ (rxn57856)